MNXR167610: reaction in the MetaNetX namespace

Reaction: (13Z,16Z,19Z,22Z)-octacosatetraenoyl-CoA + NADP(+) = (2E,13Z,16Z,19Z,22Z)-octacosapentaenoyl-CoA + H(+) + NADPH
Mass and charge balanced.

The same reaction in each source database:
- Rhea 39367: (2E,13Z,16Z,19Z,22Z)-octacosapentaenoyl-CoA + NADPH + H(+) = (13Z,16Z,19Z,22Z)-octacosatetraenoyl-CoA + NADP(+)
